TRNA-queuosine biosynthesis in Streptococcus pneumoniae (strain P1031)

Class: tRNA modification

Member: Queuine tRNA-ribosyltransferase, gene tgt (SPP_2096), UniProt C1CN05, EC 2.4.2.29
  7-aminomethyl-7-carbaguanine + guanosine(34) in tRNA = 7-aminomethyl-7-carbaguanosine(34) in tRNA + guanine [RHEA:24104]
  Cofactors: Zn(2+)
  Function: Catalyzes the base-exchange of a guanine (G) residue with the queuine precursor 7-aminomethyl-7-deazaguanine (PreQ1) at position 34 (anticodon wobble position) in tRNAs with GU(N) anticodons (tRNA-Asp, -Asn, -His and -Tyr). Catalysis occurs through a double-displacement mechanism. The nucleophile active site attacks the C1' of nucleotide 34 to detach the guanine base from the RNA, forming a covalent enzyme-RNA intermediate. The proton acceptor active site deprotonates the incoming PreQ1, allowing a nucleophilic attack on the C1' of the ribose to form the product. After dissociation, two additional enzymatic reactions on the tRNA convert PreQ1 to queuine (Q), resulting in the hypermodified nucleoside queuosine (7-(((4,5-cis-dihydroxy-2-cyclopenten-1-yl)amino)methyl)-7-deazaguanosine).
  Evidence for the pathway: by sequence model
